enviPath rule bt0255-2690.4: vic-Dihydrodihydroxyaromatic > vic-Dihydroxyaromatic

[#6:9]:[#6:10]@-[C:6]([H])([#8:2][H:11])[C:5]([H])(@-[#6:7]:[#6:8])[#8:1][H:12]>>[H:12][#8:1]-[#6:5](-[#6:7]:[#6:8])=[#6:6](-[#8:2][H:11])-[#6:10]:[#6:9]
[#6:9]:[#6:10]@-[C:6]([H])([#8:2][H:11])[C:5]([H])(@-[#6:7]:[#6:8])[#8:1][H:12]
[H:12][#8:1]-[#6:5](-[#6:7]:[#6:8])=[#6:6](-[#8:2][H:11])-[#6:10]:[#6:9]